A lipid-related gene of Macaca mulatta (LIPID MAPS Proteome Database).

KEGG pathways: Butanoate metabolism; C5 isoprenoid biosynthesis, mevalonate pathway; Metabolic pathways; Synthesis and degradation of ketone bodies; Terpenoid backbone biosynthesis; Valine, leucine and isoleucine degradation
GO function: hydroxymethylglutaryl-CoA synthase activity (IEA)
GO process: isoprenoid biosynthetic process (IEA)
GO component: cytoplasm (IEA); nucleus (IEA); plasma membrane (IEA)
Domains: Hydroxymethylglutaryl-CoA synthase, eukaryotic; Hydroxymethylglutaryl-coenzyme A synthase C-terminal domain; Hydroxymethylglutaryl-coenzyme A synthase, N-terminal; Hydroxymethylglutaryl-coenzyme A synthase, active site; Thiolase-like; Thiolase-like, subgroup

This is HMGCS1, 3-hydroxy-3-methylglutaryl-CoA synthase 1 (soluble) (Macaca mulatta).